EC 3.4.21.20: cathepsin G (BRENDA) (part 5 of 5)
Reaction: specificity similar to chymotrypsin C

pH range:
- 5-9; Homo sapiens [Starkey 1976a]
- 5.8-8 (more than 50% of maximal activity at pH 5.8 and pH 8.0); Homo sapiens [Virca 1984]
- 6.6-8.4 (pH 6.6: more than 50% of maximal activity, pH 8.4: optimum); Rattus norvegicus [Virca 1984]

Temperature optimum:
- 22 °C (assay at room temperature); Homo sapiens [Miyata 2007]
- 25 °C (assay at); Canis lupus familiaris, Homo sapiens [Berlov 2001, Vagnoni 2001, Ledoux 2003, Lesner 2008, Wysocka 2007, Tausch 2009]
- 37 °C (assay at); Homo sapiens [Robledo 2003, Selim 2001, Bonnefoy 2000, Lim 2006, Gale 2008, Dabek 2009, Reich 2009]
- 40 °C (assay at); Homo sapiens [Starkey 1976a]

pI:
- 12 (about); Homo sapiens [Korkmaz 2008a]
- 12 (about, very basic protein); Homo sapiens [Ledoux 2003]

Stability:
- autolysis; Homo sapiens, Rattus norvegicus [Virca 1984]

Storage:
- -20°C; Homo sapiens [Tschesche 1984]
- -20°C, lyophilized; Homo sapiens [Virca 1984]

Crystal structure:
- enzyme complexed with the inhibitor JNJ-10311795, 1.85 A resolution; Homo sapiens [de Garavilla 2005]

Cloning:
- expressed in Sf9 insect cells; Mus musculus [Raymond 2010]
- the gene is located at chromosome 14q11.2; Homo sapiens [Korkmaz 2008a]

Purification:
- ammonium sulfate precipitation, elastin-Sepharose affinity chromatography, ion-exchange chromatography; Homo sapiens [Tausch 2009]
- heparin-5 PW column chromatography and Mono S 5/5 HR column chromatography; Mus musculus [Raymond 2010]
- native enzyme from kidney by anion exchange and hydroxyapatite chromatography, lentil lectin affinity chromatography, and gel filtration or chymostatin-antipain affinity chromatography, to homogeneity; Sus scrofa [Rykl 2006]
- Ni-NTA agarose column chromatography; Homo sapiens [Thorpe 2018]
- Protein G Sepharose 4 Fast Flow; Homo sapiens [Kudo 2009]
- to homogeneity from leukocytes, 108.5fold; Canis lupus familiaris [Berlov 2001]

Application:
- drug development (the enzyme is a therapeutic target); Homo sapiens [Korkmaz 2008a]
- medicine (JNJ-10311795 is an inhibitor of cathepsin G and chymase. The possibility to inhibit both cathepsin G and chymase with a single molecule suggests an exciting opportunity in the treatment of asthma and chronic obstructive pulmonary disease); Homo sapiens [de Garavilla 2005]
- medicine (cathepsin G as potential therapeutic target); Mus musculus [Wilson 2009b]
- medicine (cathepsin G is a potentially novel therapeutic target in the treatment of breast cancer bone metastasis); Mus musculus [Wilson 2008]
- medicine (enzyme inhibitors are used as drugs for psoriasis); Homo sapiens [Guo 2019]
- pharmacology (structure-based drug design); Homo sapiens [Greco 2002]

Names used:
- the enzyme belongs to the chymotrypsin family; Homo sapiens [Korkmaz 2008a]
- alpha-protease (formerly named); Bos taurus [Palesch 2011]
- cat G; Homo sapiens [Tausch 2009]
- Cat-G; Homo sapiens [Dabek 2009]
- Cat.G; Rattus norvegicus [Rafiq 2008]
- CatG; Homo sapiens, Mus musculus, Bos taurus [Vagnoni 2001, Ledoux 2003, Greco 2002, Burster 2007, Stoeckle 2009, Burster 2010a, Reich 2009, Burster 2010b, Palesch 2011, Zou 2011, Wang 2014, Penczek 2016, Eipper 2016]
- Cath G; Homo sapiens [Perrin 2010]
- cathepsin G; Homo sapiens, Mus musculus [Peterszegi 2008, Wilson 2008, Wilson 2009a, Stoeckle 2009, Mambole 2008, Korkmaz 2008b, Dabek 2009, Wilson 2010, Farberman 2010, Tausch 2009, Kudo 2009, Wilson 2009b, Reich 2009, Burster 2010b]
- cathepsin G (enzyme with dual chymotrypsin and trypsin-like specificity); Homo sapiens [Sienczyk 2008]
- serine protease cathepsin G; Homo sapiens [Burster 2010a]

References:
[Tschesche 1984] Tschesche, H.; Wenzel, H.R.; Engelbrecht, S.; Schnabel, E. Cathepsin G (1984), Methods Enzym. Anal. , 3rd Ed. (Bergmeyer, H. U. , ed. ), 5, 164-170.
[Virca 1984] Virca, G.D.; Metz, G.; Schnebli, H.P. Similarities between human and rat leukocyte elastase and cathepsin G (1984), Eur. J. Biochem., 144, 1-9.
[Starkey 1976a] Starkey, P.M.; Barrett, A.J. Human cathepsin G (1976), J. Biochem., 155, 273-278.
[Berlov 2001] Berlov, M.N.; Lodygin, P.A.; Andreeva, Y.V.; Kokryakov, V.N. Isolation and some physical and chemical properties of elastase and cathepsin G from dog neutrophils (2001), Biochemistry (Moscow), 66, 1008-1013.
[Vagnoni 2001] Vagnoni, L.M.; Gronostaj, M.; Kerrigan, J.E. 6-Acylamino-2-[(ethylsulfonyl)oxy]-1H-isoindole-1,3-diones mechanism-based inhibitors of human leukocyte elastase and cathepsin G: effect of chirality in the 6-acylamino substituent on inhibitory potency and selectivity (2001), Bioorg. Med. Chem., 9, 637-645.
[Robledo 2003] Robledo, O.; Papaioannou, A.; Ochietti, B.; Beauchemin, C.; Legault, D.; Cantin, A.; King, P.D.; Daniel, C.; Alakhov, V.Y.; Potworowski, E.F.; St-Pierre, Y. ICAM-1 isoforms: specific activity and sensitivity to cleavage by leukocyte elastase and cathepsin G (2003), Eur. J. Immunol., 33, 1351-1360.
[Ledoux 2003] Ledoux, D.; Merciris, D.; Barritault, D.; Caruelle, J.P. Heparin-like dextran derivatives as well as glycosaminoglycans inhibit the enzymatic activity of human cathepsin G (2003), FEBS Lett., 537, 23-29.
[Selim 2001] Selim, T.E.; Ghoneim, H.R.; Abdel Ghaffar, H.A.; Colman, R.W.; Dela Cadena, R.A. High molecular mass kininogen inhibits cathepsin G-induced platelet activation by forming a complex with cathepsin G (2001), Hematol. J., 2, 371-377.
[Greco 2002] Greco, M.N.; Hawkins, M.J.; Powell, E.T.; Almond, H.R., Jr.; Corcoran, T.W.; de Garavilla, L.; Kauffman, J.A.; Recacha, R.; Chattopadhyay, D.; Andrade-Gordon, P.; Maryanoff, B.E. Nonpeptide inhibitors of cathepsin G: optimization of a novel beta-ketophosphonic acid lead by structure-based drug design (2002), J. Am. Chem. Soc., 124, 3810-3811.
[Bonnefoy 2000] Bonnefoy, A.; Legrand, C. Proteolysis of subendothelial adhesive glycoproteins (fibronectin, thrombospondin, and von Willebrand factor) by plasmin, leukocyte cathepsin G, and elastase (2000), Thromb. Res., 98, 323-332.
[de Garavilla 2005] de Garavilla, L.; Greco, M.N.; Sukumar, N.; Chen, Z.W.; Pineda, A.O.; Mathews, F.S.; Di Cera, E.; Giardino, E.C.; Wells, G.I.; Haertlein, B.J.; Kauffman, J.A.; Corcoran, T.W.; Derian, C.K.; Eckardt, A.J.; Damiano, B.P.; Andrade-Gordon, P.; Maryanoff, B.E. A novel, potent dual inhibitor of the leukocyte proteases cathepsin G and chymase: molecular mechanisms and anti-inflammatory activity in vivo (2005), J. Biol. Chem., 280, 18001-18007.
[Lesner 2008] Lesner, A.; Wysocka, M.; Guzow, K.; Wiczk, W.; Legowska, A.; Rolka, K. Development of sensitive cathepsin G fluorogenic substrate using combinatorial chemistry methods (2008), Anal. Biochem., 375, 306-312.
[Korkmaz 2008a] Korkmaz, B.; Moreau, T.; Gauthier, F. Neutrophil elastase, proteinase 3 and cathepsin G: physicochemical properties, activity and physiopathological functions (2008), Biochimie, 90, 227-242.
[Rafiq 2008] Rafiq, K.; Hanscom, M.; Valerie, K.; Steinberg, S.F.; Sabri, A. Novel mode for neutrophil protease cathepsin G-mediated signaling: membrane shedding of epidermal growth factor is required for cardiomyocyte anoikis (2008), Circ. Res., 102, 32-41.
[Burster 2007] Burster, T.; Beck, A.; Poeschel, S.; Oren, A.; Baechle, D.; Reich, M.; Roetzschke, O.; Falk, K.; Boehm, B.O.; Youssef, S.; Kalbacher, H.; Overkleeft, H.; Tolosa, E.; Driessen, C. Interferon-gamma regulates cathepsin G activity in microglia-derived lysosomes and controls the proteolytic processing of myelin basic protein in vitro (2007), Immunology, 121, 82-93.
[Rykl 2006] Rykl, J.; Thiemann, J.; Kurzawski, S.; Pohl, T.; Gobom, J.; Zidek, W.; Schlueter, H. Renal cathepsin G and angiotensin II generation (2006), J. Hypertens., 24, 1797-1807.
[Lim 2006] Lim, J.K.; Lu, W.; Hartley, O.; DeVico, A.L. N-terminal proteolytic processing by cathepsin G converts RANTES/CCL5 and related analogs into a truncated 4-68 variant (2006), J. Leukoc. Biol., 80, 1395-1404.
[Wysocka 2007] Wysocka, M.; Legowska, A.; Bulak, E.; Jaskiewicz, A.; Miecznikowska, H.; Lesner, A.; Rolka, K. New chromogenic substrates of human neutrophil cathepsin G containing non-natural aromatic amino acid residues in position P1 selected by combinatorial chemistry methods (2007), Mol. Divers., 11, 93-99.
[Miyata 2007] Miyata, J.; Tani, K.; Sato, K.; Otsuka, S.; Urata, T.; Lkhagvaa, B.; Furukawa, C.; Sano, N.; Sone, S. Cathepsin G: the significance in rheumatoid arthritis as a monocyte chemoattractant (2007), Rheumatol. Int., 27, 375-382.
[Gale 2008] Gale, A.J.; Rozenshteyn, D. Cathepsin G, a leukocyte protease, activates coagulation factor VIII (2008), Thromb. Haemost., 99, 44-51.
[Peterszegi 2008] Peterszegi, G.; Texier, S.; Robert, A.M.; Moulias, R.; Robert, L. Increased elastase and cathepsin G activity in activated lymphocytes from aged patients Role of denutrition and dementia (2008), Arch. Gerontol. Geriatr., 25, 285-298.
[Sienczyk 2008] Sienczyk, M.; Lesner, A.; Wysocka, M.; Legowska, A.; Pietrusewicz, E.; Rolka, K.; Oleksyszyn, J. New potent cathepsin G phosphonate inhibitors (2008), Bioorg. Med. Chem., 16, 8863-8867.
[Wilson 2008] Wilson, T.J.; Nannuru, K.C.; Futakuchi, M.; Sadanandam, A.; Singh, R.K. Cathepsin G enhances mammary tumor-induced osteolysis by generating soluble receptor activator of nuclear factor-kappaB ligand (2008), Cancer Res., 68, 5803-5811.
[Wilson 2009a] Wilson, T.J.; Nannuru, K.C.; Singh, R.K. Cathepsin G recruits osteoclast precursors via proteolytic activation of protease-activated receptor-1 (2009), Cancer Res., 69, 3188-3195.
[Stoeckle 2009] Stoeckle, C.; Sommandas, V.; Adamopoulou, E.; Belisle, K.; Schiekofer, S.; Melms, A.; Weber, E.; Driessen, C.; Boehm, B.O.; Tolosa, E.; Burster, T. Cathepsin G is differentially expressed in primary human antigen-presenting cells (2009), Cell. Immunol., 255, 41-45.
[Mambole 2008] Mambole, A.; Baruch, D.; Nusbaum, P.; Bigot, S.; Suzuki, M.; Lesavre, P.; Fukuda, M.; Halbwachs-Mecarelli, L. The cleavage of neutrophil leukosialin (CD43) by cathepsin G releases its extracellular domain and triggers its intramembrane proteolysis by presenilin/gamma-secretase (2008), J. Biol. Chem., 283, 23627-23635.
[Korkmaz 2008b] Korkmaz, B.; Attucci, S.; Juliano, M.A.; Kalupov, T.; Jourdan, M.L.; Juliano, L.; Gauthier, F. Measuring elastase, proteinase 3 and cathepsin G activities at the surface of human neutrophils with fluorescence resonance energy transfer substrates (2008), Nat. Protoc., 3, 991-1000.
[Dabek 2009] Dabek, M.; Ferrier, L.; Roka, R.; Gecse, K.; Annahazi, A.; Moreau, J.; Escourrou, J.; Cartier, C.; Chaumaz, G.; Leveque, M.; Ait-Belgnaoui, A.; Wittmann, T.; Theodorou, V.; Bueno, L. Luminal cathepsin g and protease-activated receptor 4: a duet involved in alterations of the colonic epithelial barrier in ulcerative colitis (2009), Am. J. Pathol., 175, 207-214.
[Wilson 2010] Wilson, T.J.; Nannuru, K.C.; Futakuchi, M.; Singh, R.K. Cathepsin G-mediated enhanced TGF-beta signaling promotes angiogenesis via upregulation of VEGF and MCP-1 (2010), Cancer Lett., 288, 162-169.
[Farberman 2010] Farberman, M.M.; Akers, K.T.; Malone, J.P.; Erdman-Gilmore, P.; Townsend, R.R.; Ferkol, T. Airway proteins involved in bacterial clearance susceptible to cathepsin G proteolysis (2010), Eur. Respir. J., 35, 410-417.
[Burster 2010a] Burster, T.; Macmillan, H.; Hou, T.; Schilling, J.; Truong, P.; Boehm, B.O.; Zou, F.; Lau, K.; Strohman, M.; Schaffert, S.; Busch, R.; Mellins, E.D. Masking of a cathepsin G cleavage site in vivo contributes to the proteolytic resistance of major histocompatibility complex class II molecules (2010), Immunology, 130, 436-46.
[Tausch 2009] Tausch, L.; Henkel, A.; Siemoneit, U.; Poeckel, D.; Kather, N.; Franke, L.; Hofmann, B.; Schneider, G.; Angioni, C.; Geisslinger, G.; Skarke, C.; Holtmeier, W.; Beckhaus, T.; Karas, M.; Jauch, J.; Werz, O. Identification of human cathepsin G as a functional target of boswellic acids from the anti-inflammatory remedy frankincense (2009), J. Immunol., 183, 3433-3442.
[Kudo 2009] Kudo, T.; Kigoshi, H.; Hagiwara, T.; Takino, T.; Yamazaki, M.; Yui, S. Cathepsin G, a neutrophil protease, induces compact cell-cell adhesion in MCF-7 human breast cancer cells (2009), Mediators Inflamm., 2009, 850940.
[Wilson 2009b] Wilson, T.J.; Nannuru, K.C.; Singh, R.K. Cathepsin G-mediated activation of pro-matrix metalloproteinase 9 at the tumor-bone interface promotes transforming growth factor-beta signaling and bone destruction (2009), Mol. Cancer Res., 7, 1224-1233.
[Reich 2009] Reich, M.; Lesner, A.; Legowska, A.; Sienczyk, M.; Oleksyszyn, J.; Boehm, B.O.; Burster, T. Application of specific cell permeable cathepsin G inhibitors resulted in reduced antigen processing in primary dendritic cells (2009), Mol. Immunol., 46, 2994-2999.
[Burster 2010b] Burster, T.; Macmillan, H.; Hou, T.; Boehm, B.O.; Mellins, E.D. Cathepsin G: roles in antigen presentation and beyond (2010), Mol. Immunol., 47, 658-665.
[Palesch 2011] Palesch, D.; Sienczyk, M.; Oleksyszyn, J.; Reich, M.; Wieczerzak, E.; Boehm, B.O.; Burster, T. Was the serine protease cathepsin G discovered by S. G. Hedin in 1903 in bovine spleen? (2011), Acta Biochim. Pol., 58, 39-44.
[Raymond 2010] Raymond, W.W.; Trivedi, N.N.; Makarova, A.; Ray, M.; Craik, C.S.; Caughey, G.H. How immune peptidases change specificity: cathepsin G gained tryptic function but lost efficiency during primate evolution (2010), J. Immunol., 185, 5360-5368.
[Zou 2011] Zou, F.; Schaefer, N.; Palesch, D.; Bruecken, R.; Beck, A.; Sienczyk, M.; Kalbacher, H.; Sun, Z.; Boehm, B.O.; Burster, T. Regulation of cathepsin G reduces the activation of proinsulin-reactive T cells from type 1 diabetes patients (2011), PLoS ONE, 6, e22815.
[Perrin 2010] Perrin, J.; Lecompte, T.; Tournier, A.; Morlon, L.; Marchand-Arvier, M.; Vigneron, C. In vitro effects of human neutrophil cathepsin G on thrombin generation: Both acceleration and decreased potential (2010), Thromb. Haemost., 104, 514-522.
[Wang 2014] Wang, J.; Sjoeberg, S.; Tang, T.T.; Ooerni, K.; Wu, W.; Liu, C.; Secco, B.; Tia, V.; Sukhova, G.K.; Fernandes, C.; Lesner, A.; Kovanen, P.T.; Libby, P.; Cheng, X.; Shi, G.P. Cathepsin G activity lowers plasma LDL and reduces atherosclerosis (2014), Biochim. Biophys. Acta, 1842, 2174-2183.
[Guo 2019] Guo, J.; Tu, J.; Hu, Y.; Song, G.; Yin, Z. Cathepsin G cleaves and activates IL-36gamma and promotes the inflammation of psoriasis (2019), Drug Des. Devel. Ther., 13, 581-588 .
[Penczek 2016] Penczek, A.; Sienczyk, M.; Wirtz, C.R.; Burster, T. Cell surface cathepsin G activity differs between human natural killer cell subsets (2016), Immunol. Lett., 179, 80-84 .
[Eipper 2016] Eipper, S.; Steiner, R.; Lesner, A.; Sienczyk, M.; Palesch, D.; Halatsch, M.E.; Zaczynska, E.; Heim, C.; Hartmann, M.D.; Zimecki, M.; Wirtz, C.R.; Burster, T. Lactoferrin is an allosteric enhancer of the proteolytic activity of cathepsin G (2016), PLoS ONE, 11, e0151509 .
[Thorpe 2018] Thorpe, M.; Fu, Z.; Chahal, G.; Akula, S.; Kervinen, J.; de Garavilla, L.; Hellman, L. Extended cleavage specificity of human neutrophil cathepsin G A low activity protease with dual chymase and tryptase-type specificities (2018), PLoS ONE, 13, e0195077 .